A drug

## Properties
* Formula: C14H14N2O2
* Exact mass: 242.1055
* Mol weight: 242.27

## Efficacy
* Analgesic, Anti-inflammatory

This drug is Isonixin (INN).
KEGG drug D08089
Also called: Nixyn hermes (TN)

## Cross-references
* CAS: 57021-61-1
* PubChem: 96024779
* LigandBox: D08089
* J-GLOBAL: J11.828A
